Fatty acid biosynthesis in Blochmanniella floridana

Class: Lipid metabolism

Member: Acyl carrier protein, gene acpP (Bfl403), UniProt Q7VR21
  Location: Cytoplasm
  Function: Carrier of the growing fatty acid chain in fatty acid biosynthesis.
  Evidence for the pathway: by sequence model
Member: 3-hydroxydecanoyl-[acyl-carrier-protein] dehydratase, gene fabA (Bfl420), UniProt Q7U352, EC 4.2.1.59, 5.3.3.14
  a (3R)-hydroxyacyl-[ACP] = a (2E)-enoyl-[ACP] + H2O [RHEA:13097]
  (3R)-hydroxydecanoyl-[ACP] = (2E)-decenoyl-[ACP] + H2O [RHEA:41860]
  (2E)-decenoyl-[ACP] = (3Z)-decenoyl-[ACP] [RHEA:23568]
  Location: Cytoplasm
  Function: Necessary for the introduction of cis unsaturation into fatty acids. Catalyzes the dehydration of (3R)-3-hydroxydecanoyl-ACP to E-(2)-decenoyl-ACP and then its isomerization to Z-(3)-decenoyl-ACP. Can catalyze the dehydratase reaction for beta-hydroxyacyl-ACPs with saturated chain lengths up to 16:0, being most active on intermediate chain length.
  Evidence for the pathway: by sequence model
Member: Beta-ketoacyl-[acyl-carrier-protein] synthase III, gene fabH (Bfl406), UniProt Q7VR18, EC 2.3.1.180
  malonyl-[ACP] + acetyl-CoA + H(+) = 3-oxobutanoyl-[ACP] + CO2 + CoA [RHEA:12080]
  Location: Cytoplasm
  Function: Catalyzes the condensation reaction of fatty acid synthesis by the addition to an acyl acceptor of two carbons from malonyl-ACP. Catalyzes the first condensation reaction which initiates fatty acid synthesis and may therefore play a role in governing the total rate of fatty acid production. Possesses both acetoacetyl-ACP synthase and acetyl transacylase activities. Its substrate specificity determines the biosynthesis of branched-chain and/or straight-chain of fatty acids.
  Evidence for the pathway: by sequence model
